# benzoyl-CoA reductase subunit A
KEGG ortholog K04114
Symbol: bcrA, badF
EC: 1.3.7.8

[Reactions catalysed]
Benzoyl-CoA + Reduced ferredoxin + 2 ATP + 2 H2O <=> Cyclohexa-1,5-diene-1-carbonyl-CoA + Oxidized ferredoxin + 2 Orthophosphate + 2 ADP (R02451)

[Pathways]
Benzoate degradation (map00362)
Metabolic pathways (map01100)
Microbial metabolism in diverse environments (map01120)
Degradation of aromatic compounds (map01220)

[Modules]
Benzoyl-CoA degradation, benzoyl-CoA => 3-hydroxypimeloyl-CoA (M00541)

[Functional classification]
Enzymes > 1. Oxidoreductases > 1.3  Acting on the CH-CH group of donors > 1.3.7  With an iron-sulfur protein as acceptor > 1.3.7.8  benzoyl-CoA reductase

[Cross-references]
GO: 0018522

[References]
Boll M and Fuchs G. Benzoyl-coenzyme A reductase (dearomatizing), a key enzyme of anaerobic aromatic metabolism. ATP dependence of the reaction, purification and some properties of the enzyme from Thauera aromatica strain K172. Eur J Biochem 234:921-33 (1995) PMID:8575453
Breese K et al. Genes coding for the benzoyl-CoA pathway of anaerobic aromatic metabolism in the bacterium Thauera aromatica. Eur J Biochem 256:148-54 (1998) PMID:9746358
